Pathway: 1-deoxy-D-xylulose 5-phosphate biosynthesis
Organism: Francisella tularensis subsp. holarctica (strain FTNF002-00 / FTA)

Class: Metabolic intermediate biosynthesis

Sub-pathway: 1-deoxy-D-xylulose 5-phosphate from D-glyceraldehyde 3-phosphate and pyruvate
Step 1 of 1: 1-deoxy-D-xylulose-5-phosphate synthase, gene dxs (FTA_1131), UniProt A7NCA4, EC 2.2.1.7
  D-glyceraldehyde 3-phosphate + pyruvate + H(+) = 1-deoxy-D-xylulose 5-phosphate + CO2 [RHEA:12605]
  Cofactors: Mg(2+), thiamine diphosphate
  Function: Catalyzes the acyloin condensation reaction between C atoms 2 and 3 of pyruvate and glyceraldehyde 3-phosphate to yield 1-deoxy-D-xylulose-5-phosphate (DXP).
  Evidence for the pathway: by sequence model
